Phenol
Ovis aries, Comparative Toxicogenomics Database, MeSH D019800

Effects on cell and tissue processes:
- Phenol results in decreased alditol:NADP+ 1-oxidoreductase activity, in Kidney (PMID 28557170)
